An enzyme

Reaction
- L-rhamnofuranose + NAD+ = L-rhamno-1,4-lactone + NADH + H+

Reactions in KEGG
- L-Rhamnofuranose + NAD+ <=> L-Rhamnono-1,4-lactone + NADH + H+ (R03942)

Substrates
- L-rhamnofuranose; NAD+

Products
- L-rhamno-1,4-lactone; NADH; H+

Pathways
- Fructose and mannose metabolism (map00051)
- Metabolic pathways (map01100)
- Microbial metabolism in diverse environments (map01120)

The enzyme described above: L-rhamnose 1-dehydrogenase
EC 1.1.1.173
Class: Oxidoreductases > Acting on the CH-OH group of donors > With NAD+ or NADP+ as acceptor
Systematic name: L-rhamnofuranose:NAD+ 1-oxidoreductase

Orthologs
- L-rhamnose 1-dehydrogenase (LRA1, K18337)

History
- EC 1.1.1.173 created 1978

References
- Rigo LU et al. Oxidative pathway for L-rhamnose degradation in Pallularia pullulans. Can J Microbiol 31:817-822 (1985)
- Rigo LU et al. L-Rhamnose dehydrogenase of pullularia pullulans. Biochim Biophys Acta 445:286-93 (1976) PMID:8142
